Ligand: risvodetinib
Type: synthetic organic

Targets:
- ABL proto-oncogene 1, non-receptor tyrosine kinase [ABL1] (inhibitor, inhibition; pIC50 7.3; human)
- ABL proto-oncogene 2, non-receptor tyrosine kinase [ABL2] (inhibitor, inhibition; pIC50 7.1; human)
- KIT proto-oncogene, receptor tyrosine kinase [KIT] (inhibitor, inhibition; pIC50 8.1; human)